Relations of Homo sapiens KDSR in HumanCyc, through Pathway Commons
The pairs below are inferred automatically from reactions and complexes. Any citations are for those, not for the pair itself.

KDSR catalyses a step that precedes the step catalysed by CERS2 [PMID 15328338, 16100120, 16793762, 18165233, 20110363, 20502986 and 8 more]; CERS4 [PMID 12912983, 15328338, 16100120, 16793762, 18165233, 20502986 and 8 more]; CERS5 [PMID 15328338, 16100120, 16793762, 18165233, 20502986, 20919646 and 7 more]; CERS6 [PMID 15328338, 15823095, 16100120, 16793762, 18165233, 20502986 and 9 more]; SPHK1 [PMID 15328338]; SPHK2 [PMID 10751414, 15328338].